# NRXN1 mutation
KEGG variant 9378v1, Homo sapiens
Type: Loss of function
Gene: NRXN1  neurexin-1 isoform alpha1 precursor

Variations
  mutations; OmimVar: 600565

Networks
  Neuroactive ligand signaling (nt06544)

Diseases
  Pitt-Hopkins syndrome (H00756)
  Schizophrenia (H01649)

References
  Zweier C et al. CNTNAP2 and NRXN1 are mutated in autosomal-recessive Pitt-Hopkins-like mental retardation and determine the level of a common synaptic protein in Drosophila. Am J Hum Genet 85:655-66 (2009) doi:10.1016/j.ajhg.2009.10.004
  Gauthier J et al. Truncating mutations in NRXN2 and NRXN1 in autism spectrum disorders and schizophrenia. Hum Genet 130:563-73 (2011) doi:10.1007/s00439-011-0975-z
